# MAPK7 (mitogen-activated protein kinase 7)

Organism: Homo sapiens
Source: PhosphoSitePlus regulatory sites

Modified sites with a known effect (12):
- K6 sumoylation: __MAEPLkEEDGEDG | function: molecular association, regulation; intracellular localization | process: cell growth, induced; transcription, induced | protein binding: HSP90A (disrupted) | note: nuclear translocation;  Hsp90 dissociation from the ERK5-Cdc37 complex | PMID 32209980
- K22 sumoylation: AEPPGPVkAEPAHTA | function: molecular association, regulation; intracellular localization | process: cell growth, induced; transcription, induced | protein binding: HSP90A (disrupted) | note: nuclear translocation;  Hsp90 dissociation from the ERK5-Cdc37 complex | PMID 32209980
- K184 ubiquitylation: QVIHRDLkPSNLLVN | domain Pkinase | function: molecular association, regulation; enzymatic activity, induced | process: transcription, induced | protein binding: Fos (induced) | PMID 28131816
- T219 phosphorylation: AEHQYFMtEYVATRW | domain Pkinase | process: cell cycle regulation; carcinogenesis, induced; cell motility, induced; apoptosis, inhibited; transcription, induced | PMID 20138986; 31980741; 34655447
- Y221 phosphorylation: HQYFMTEyVATRWYR | domain Pkinase | process: cell cycle regulation; carcinogenesis, induced; cell motility, induced; apoptosis, inhibited; transcription, induced | PMID 20138986; 31980741; 34655447
- S496 phosphorylation: SRLRDGPsAPLEAPE | function: activity, inhibited; enzymatic activity, induced | process: apoptosis, induced; transcription, inhibited | note: inhibits CHIP-Ubiquitin ligase activity; endothelial inflammation; induces PARP activity | PMID 22267842; 30586719; 34619528
- S567 phosphorylation: VLSDNDRsLLERWTR | function: intracellular localization; enzymatic activity, inhibited | process: transcription, altered | PMID 20667468
- S720 phosphorylation: VTQQLSKsQVEDPLP | function: intracellular localization; enzymatic activity, inhibited | process: transcription, altered | PMID 20667468
- S731 phosphorylation: DPLPPVFsGTPKGSG | function: intracellular localization; enzymatic activity, inhibited; phosphorylation; enzymatic activity, induced | process: cell growth, induced; apoptosis, inhibited; transcription, induced; transcription, altered | note: MYCN protein; in DIPG cells | PMID 20667468; 30132833; 31201162
- T733 phosphorylation: LPPVFSGtPKGSGAG | function: intracellular localization; enzymatic activity, inhibited; phosphorylation; enzymatic activity, induced | process: cell growth, induced; apoptosis, inhibited; transcription, induced; transcription, altered | note: MYCN protein; in DIPG cells | PMID 20667468; 25689862; 29483645; 30132833; 31201162
- S754 phosphorylation: LEEFLNQsFDMGVAD | function: intracellular localization | process: transcription, induced | note: oncogenic BRAF induced nuclear localization and transcription | PMID 29483645
- S803 phosphorylation: QREIQMDsPMLLADL | function: intracellular localization; enzymatic activity, inhibited | process: transcription, altered | PMID 20667468

Protein type: EC 2.7.11.24; KINASE; Kinase, protein; Protein kinase, CMGC; Protein kinase, Ser/Thr (non-receptor)
UniProt: Q13164
